A KEGG ortholog group

## Functional classification
- KEGG Orthology (KO) > Brite Hierarchies > Protein families: genetic information processing > Ubiquitin system
- Ubiquitin system > Ubiquitin ligases (E3) > Multi subunit type E3 > Multi subunit type E3 associated proteins

The ortholog described above: COMM domain containing 1
KEGG ortholog K22557
Symbol: COMMD1, MURR1

## Genes in model organisms
- Homo sapiens (human): COMMD1
- Mus musculus (house mouse): Commd1
- Rattus norvegicus (rat): Commd1
- Danio rerio (zebrafish): commd1

## References
- Muller T et al. The canine copper toxicosis gene MURR1 does not cause non-Wilsonian hepatic copper toxicosis. J Hepatol 38:164-8 (2003) doi:10.1016/S0168-8278(02)00356-2
